3-dehydro-L-gulonate 2-dehydrogenase
Rhea reaction RHEA:21924

Enzyme classification: EC 1.1.1.130, 3-dehydro-L-gulonate 2-dehydrogenase
Equation: 3-dehydro-L-gulonate + NAD(+) = 2,3-dioxo-L-gulonate + NADH + H(+)
Left side:
- 3-dehydro-L-gulonate: CHEBI:57655; formula C6H9O7, charge -1; SMILES O=C([O-])[C@@H](O)C(=O)[C@H](O)[C@@H](O)CO
- NAD(+) [NAD(1−)]: CHEBI:57540; formula C21H26N7O14P2, charge -1; SMILES NC(=O)c1ccc[n+]([C@@H]2O[C@H](COP(=O)([O-])OP(=O)([O-])OC[C@H]3O[C@@H](n4cnc5c(N)ncnc54)[C@H](O)[C@@H]3O)[C@@H](O)[C@H]2O)c1
Right side:
- 2,3-dioxo-L-gulonate [2,3-diketogulonate]: CHEBI:57441; formula C6H7O7, charge -1; SMILES O=C([O-])C(=O)C(=O)[C@H](O)[C@@H](O)CO
- NADH [NADH(2−)]: CHEBI:57945; formula C21H27N7O14P2, charge -2; SMILES NC(=O)C1=CN([C@@H]2O[C@H](COP(=O)([O-])OP(=O)([O-])OC[C@H]3O[C@@H](n4cnc5c(N)ncnc54)[C@H](O)[C@@H]3O)[C@@H](O)[C@H]2O)C=CC1
- H(+) [hydron]: CHEBI:15378; formula H, charge 1; SMILES [H+]
Reaction SMILES (left to right): O=C([O-])[C@@H](O)C(=O)[C@H](O)[C@@H](O)CO.NC(=O)C1=CC=C[N+]([C@@H]2O[C@H](COP(=O)([O-])OP(=O)([O-])OC[C@H]3O[C@@H](N4C=NC5=C4N=CN=C5N)[C@H](O)[C@@H]3O)[C@@H](O)[C@H]2O)=C1>>O=C([O-])C(=O)C(=O)[C@H](O)[C@@H](O)CO.NC(=O)C1=CN([C@@H]2O[C@H](COP(=O)([O-])OP(=O)([O-])OC[C@H]3O[C@@H](N4C=NC5=C4N=CN=C5N)[C@H](O)[C@@H]3O)[C@@H](O)[C@H]2O)C=CC1.[H+]
Status: approved, chemically balanced.
Cross-references: EcoCyc RXN0-703; MetaCyc RXN0-703; MetaCyc 3-DEHYDRO-L-GULONATE-2-DEHYDROGENASE-RXN; KEGG R02637

Enzymes curated in Swiss-Prot (41 proteins, 41 organisms):
- Citrobacter koseri (strain ATCC BAA-895 / CDC 4225-83 / SGSC4696): dlgD, 2,3-diketo-L-gulonate reductase (A8ARG3; by sequence model)
- Escherichia coli (strain 55989 / EAEC): dlgD, 2,3-diketo-L-gulonate reductase (B7L6Z1; by sequence model)
- Escherichia coli (strain ATCC 8739 / DSM 1576 / NBRC 3972 / NCIMB 8545 / WDCM 00012 / Crooks): dlgD, 2,3-diketo-L-gulonate reductase (B1IZL7; by sequence model)
- Escherichia coli (strain K12 / DH10B): dlgD, 2,3-diketo-L-gulonate reductase (B1X8J1; by sequence model)
- Escherichia coli (strain K12 / MC4100 / BW2952): dlgD, 2,3-diketo-L-gulonate reductase (C4ZXG6; by sequence model)
- Escherichia coli (strain K12): dlgD, 2,3-diketo-L-gulonate reductase (P37672)
- Escherichia coli (strain SE11): dlgD, 2,3-diketo-L-gulonate reductase (B6I3E8; by sequence model)
- Escherichia coli (strain SMS-3-5 / SECEC): dlgD, 2,3-diketo-L-gulonate reductase (B1LJD7; by sequence model)
- Escherichia coli (strain UTI89 / UPEC): dlgD, 2,3-diketo-L-gulonate reductase (Q1R519; by sequence model)
- Escherichia coli O127:H6 (strain E2348/69 / EPEC): dlgD, 2,3-diketo-L-gulonate reductase (B7ULD6; by sequence model)
- Escherichia coli O139:H28 (strain E24377A / ETEC): dlgD, 2,3-diketo-L-gulonate reductase (A7ZTC2; by sequence model)
- Escherichia coli O17:K52:H18 (strain UMN026 / ExPEC): dlgD, 2,3-diketo-L-gulonate reductase (B7NEM8; by sequence model)
- Escherichia coli O1:K1 / APEC: dlgD, 2,3-diketo-L-gulonate reductase (A1AHB7; by sequence model)
- Escherichia coli O45:K1 (strain S88 / ExPEC): dlgD, 2,3-diketo-L-gulonate reductase (B7MFE1; by sequence model)
- Escherichia coli O6:H1 (strain CFT073 / ATCC 700928 / UPEC): dlgD, 2,3-diketo-L-gulonate reductase (Q8FCD6; by sequence model)
- Escherichia coli O6:K15:H31 (strain 536 / UPEC): dlgD, 2,3-diketo-L-gulonate reductase (Q0TBM6; by sequence model)
- Escherichia coli O7:K1 (strain IAI39 / ExPEC): dlgD, 2,3-diketo-L-gulonate reductase (B7NP75; by sequence model)
- Escherichia coli O8 (strain IAI1): dlgD, 2,3-diketo-L-gulonate reductase (B7M3J9; by sequence model)
- Escherichia coli O81 (strain ED1a): dlgD, 2,3-diketo-L-gulonate reductase (B7N223; by sequence model)
- Escherichia coli O9:H4 (strain HS): dlgD, 2,3-diketo-L-gulonate reductase (A8A634; by sequence model)
- Escherichia fergusonii (strain ATCC 35469 / DSM 13698 / CCUG 18766 / IAM 14443 / JCM 21226 / LMG 7866 / NBRC 102419 / NCTC 12128 / CDC 0568-73): dlgD, 2,3-diketo-L-gulonate reductase (B7LTI6; by sequence model)
- Haemophilus influenzae (strain ATCC 51907 / DSM 11121 / KW20 / Rd): dlgD, 2,3-diketo-L-gulonate reductase (P44995; by sequence model)
- Haemophilus influenzae (strain PittGG): dlgD, 2,3-diketo-L-gulonate reductase (A5UIG1; by sequence model)
- Klebsiella oxytoca: dlgD, 2,3-diketo-L-gulonate reductase (Q93Q64; by sequence model)
- Klebsiella variicola (strain 342) (Klebsiella pneumoniae): dlgD, 2,3-diketo-L-gulonate reductase (B5XMX0; by sequence model)
- Mannheimia succiniciproducens (strain KCTC 0769BP / MBEL55E): dlgD, 2,3-diketo-L-gulonate reductase (Q65WJ9; by sequence model)
- Pasteurella multocida (strain Pm70): dlgD, 2,3-diketo-L-gulonate reductase (Q9CLH5; by sequence model)
- Salmonella agona (strain SL483): dlgD, 2,3-diketo-L-gulonate reductase (B5EX79; by sequence model)
- Salmonella dublin (strain CT_02021853): dlgD, 2,3-diketo-L-gulonate reductase (B5FLE5; by sequence model)
- Salmonella enteritidis PT4 (strain P125109): dlgD, 2,3-diketo-L-gulonate reductase (B5R4Q5; by sequence model)
- Salmonella heidelberg (strain SL476): dlgD, 2,3-diketo-L-gulonate reductase (B4T959; by sequence model)
- Salmonella newport (strain SL254): dlgD, 2,3-diketo-L-gulonate reductase (B4SWL6; by sequence model)
- Salmonella paratyphi A (strain AKU_12601): dlgD, 2,3-diketo-L-gulonate reductase (B5BHV4; by sequence model)
- Salmonella paratyphi A (strain ATCC 9150 / SARB42): dlgD, 2,3-diketo-L-gulonate reductase (Q5PLN6; by sequence model)
- Salmonella paratyphi B (strain ATCC BAA-1250 / SPB7): dlgD, 2,3-diketo-L-gulonate reductase (A9MUW2; by sequence model)
- Salmonella paratyphi C (strain RKS4594): dlgD, 2,3-diketo-L-gulonate reductase (C0Q1C9; by sequence model)
- Salmonella schwarzengrund (strain CVM19633): dlgD, 2,3-diketo-L-gulonate reductase (B4TZ64; by sequence model)
- Salmonella typhi: dlgD, 2,3-diketo-L-gulonate reductase (Q8Z2C5; by sequence model)
- Salmonella typhimurium (strain LT2 / SGSC1412 / ATCC 700720): dlgD, 2,3-diketo-L-gulonate reductase (Q8ZL83; by sequence model)
- Shigella boydii serotype 4 (strain Sb227): dlgD, 2,3-diketo-L-gulonate reductase (Q31V43; by sequence model)
- Shigella flexneri: dlgD, 2,3-diketo-L-gulonate reductase (Q83PQ6; by sequence model)

Literature: PMID:14718529
